Reaction: ATP [side 1] + ADP [side 2] + phosphate [side 2] = ATP [side 2] + ADP [side 1] + phosphate [side 1]
Mass and charge balanced. Transport between compartments.
Compounds:
- ATP (MNXM3; chebi:30616), C10H12N5O13P3, charge -4, SMILES NC1=NC=NC2=C1N=CN2[C@@H]1O[C@H](COP(=O)([O-])OP(=O)([O-])OP(=O)([O-])[O-])[C@@H](O)[C@H]1O
- ADP (MNXM40333; chebi:456216), C10H12N5O10P2, charge -3, SMILES NC1=NC=NC2=C1N=CN2[C@@H]1O[C@H](COP(=O)([O-])OP(=O)([O-])[O-])[C@@H](O)[C@H]1O
- phosphate (MNXM9; chebi:43474), HO4P, charge -2, SMILES [H]OP(=O)([O-])[O-]

The same reaction in each source database:
- MetaCyc: ATP [outside] + ADP [inside] + phosphate [inside] => ATP [inside] + ADP [outside] + phosphate [outside]
- ModelSEED: ATP [outside] + ADP [inside] + Phosphate [inside] = ATP [inside] + ADP [outside] + Phosphate [outside]

Names: ADP:ATP exchange

Source identifiers: MetaCyc TRANS-RXN-243, ModelSEED rxn45866
MetaNetX MNXR123954
